Organism: Homo sapiens

Regulation collected from pathway and interaction resources:
NFKB1 (Nuclear factor NF-kappa-B p105 subunit) induces transcription of [this gene product] [TRRUST, DoRothEA confidence D; PMID 18583706]
RELA (Transcription factor p65) induces transcription of [this gene product] [TRRUST, DoRothEA confidence D; PMID 18583706]
SREBF1 (Sterol regulatory element-binding protein 1) induces transcription of [this gene product] [ARACNe-GTEx, TFactS, DoRothEA confidence A; PMID 11483628]
SREBF2 (Sterol regulatory element-binding protein 2) induces transcription of [this gene product] [ARACNe-GTEx, TFactS, DoRothEA confidence A; PMID 11483628]
Binding partners, no direction known: KDM8 [HPRD, SPIKE; PMID 16189514, 17145710]

Intercellular roles and location: intracellular

Target: PCYT2
Identifier: Q99447
Protein name: Ethanolamine-phosphate cytidylyltransferase